MNXR123624: cis,cis-delta19,31-3-oxo-C50:2-[acyl-carrier protein] synthase

Reaction: O-[S-(17Z,29Z-octatetracontadienoylpantetheine)-4'-phosphoryl]-L-serine residue (MNXM11032) + H(+) (MNXM1) + a malonyl-[acp] (MNXM731939) = O-[S-3-oxo-(19Z,31Z-pentacontadienoylpantetheine)-4'-phosphoryl]-L-serine residue (MNXM11037) + CO2 (MNXM13) + a soluble [acyl-carrier protein] (MNXM740695)
Mass and charge balanced.
Compounds:
- O-[S-(17Z,29Z-octatetracontadienoylpantetheine)-4'-phosphoryl]-L-serine residue (MNXM11032; chebi:87911), C62H115N3O9PS*2, charge -1, SMILES [*]N[C@@H](COP(=O)([O-])OCC(C)(C)[C@@H](O)C(=O)NCCC(=O)NCCSC(=O)CCCCCCCCCCCCCCC/C=C\CCCCCCCCCC/C=C\CCCCCCCCCCCCCCCCCC)C([*])=O
- H(+) (MNXM1; mnx:PROTON), H, charge 1, SMILES [H+]
- a malonyl-[acp] (MNXM731939; metacycM:MALONYL-ACP), C17H26N3O11PS*2, charge -2, SMILES [*]N[C@@H](COP(=O)([O-])OCC(C)(C)[C@@H](O)C(=O)NCCC(=O)NCCSC(=O)CC(=O)[O-])C([*])=O
- O-[S-3-oxo-(19Z,31Z-pentacontadienoylpantetheine)-4'-phosphoryl]-L-serine residue (MNXM11037; chebi:87912), C64H117N3O10PS*2, charge -1, SMILES [*]N[C@@H](COP(=O)([O-])OCC(C)(C)[C@@H](O)C(=O)NCCC(=O)NCCSC(=O)CC(=O)CCCCCCCCCCCCCCC/C=C\CCCCCCCCCC/C=C\CCCCCCCCCCCCCCCCCC)C([*])=O
- CO2 (MNXM13; chebi:16526), CO2, charge 0, SMILES O=C=O
- a soluble [acyl-carrier protein] (MNXM740695; metacycM:ACP), C14H25N3O8PS*2, charge -1, SMILES [*]N[C@@H](COP(=O)([O-])OCC(C)(C)[C@@H](O)C(=O)NCCC(=O)NCCS)C([*])=O
EC numbers: 2.3.1.294 (meromycolic acid 3-oxoacyl-(acyl carrier protein) synthase II)

The same reaction in each source database:
- MetaCyc RXN1G-883 (cis,cis-delta19,31-3-oxo-C50:2-[acyl-carrier protein] synthase): a cis,cis-delta17,29-C48:2-[acp] + a malonyl-[acp] + H+ => a cis,cis-delta19,31-3-oxo-C50:2-[acp] + a soluble [acyl-carrier protein] + CO2
